Organism: Homo sapiens

Complexes listed under this subunit:
- [this subunit] x4 [PDB; PDB:4r2y]

Subunit: ANAPC11